UBA3
Organism: Homo sapiens
Identifier: Q8TBC4
Protein name: NEDD8-activating enzyme E1 catalytic subunit

Regulation collected from pathway and interaction resources:
NEDD8 (Ubiquitin-like protein NEDD8) activates UBA3 [HINT, HPRD, InnateDB, Lit-BM-17, Wang; PMID 10207026, 14690597, 17220875, 18652489, 20129059, 27182664, 16620772, 21145461, 16503656]
AR (Androgen receptor) regulates transcription of UBA3 [HTRIdb; PMID 20610535]
FOXP3 (Forkhead box protein P3) regulates transcription of UBA3 [HTRIdb; PMID 20554955]
TP53 (Cellular tumor antigen p53) induces transcription of UBA3 [HTRI, HTRIdb, DoRothEA confidence D; PMID 16980608]
Binding partners, no direction known: CHD3 [HPRD, SPIKE; PMID 16169070]; CPNE2 [HuRI, IntAct; PMID 25416956, 32296183]; IMPA2 [HuRI, IntAct; PMID 25416956, 32296183]; NAE1 [AlzPathway, BioGRID, HINT, HPRD, HuRI, Lit-BM-17, SPIKE; PMID 15192323, 12646924, 12740388, 9694792, 10207026, 10722740, 14690597, 15361859, 17220875, 18264111, 18652489, 20129059, 29973603, 17145710]; RAD23A [DOMINO, SPIKE; PMID 16712842]; RAD23B [DOMINO, SPIKE; PMID 16712842]; UBA3 [HINT, HuRI, IntAct; PMID 10207026, 12646924, 14690597, 15361859, 18652489, 25416956, 32296183]; UBE2F [HINT, Lit-BM-17, SPIKE; PMID 19250909, 32145688, 34518685, 36253371, 19549727]; UBE2M [BioGRID, HINT, HPRD, IntAct, Lit-BM-17, SPIKE; PMID 15694336, 37651876, 10207026, 15361859, 17220875, 17353931, 18652489, 19250909, 27182664, 27348078, 29547696, 29973603, 30097011, 32145688, 33961781, 35271311, 35544948, 19549727, 17145710]

Intercellular roles and location: intracellular